Identification of the metabolic pathways in serum samples
Effects of Chenpi Jiaosu on serum metabolites and intestinal microflora in a dyslipidemia population: a randomized controlled pilot trial. Fei Tan, et al. Front Endocrinol (Lausanne). 2025;16(NA). PMC11985429, F4

Identification of the metabolic pathways in serum samples. (A) Metabolic pathway analysis results based on the 12 regulated serum metabolites after CPJS treatment. (B) Summaries of metabolic pathways. The orange downward arrow indicates downregulation, while the green upward arrow signifies upregulation
